Regulated operon: yflL
Species: Bacillus subtilis 168
Database: DBTBS 4.1

Genes
Genes Synonyms Direction Genome position Function COG ID
yflL
- 837735..838010 COG1254C

Operon evidence: Northern blotting; upstream and downstream genes are on the opposite strand
Reference: BSORF

Promoters

No Data

Terminator

Terminator sequence Absolute position Position from stop codon Free energy [kcal/mol] Downstream of
TCAGCGGCGATGCCGATCACGGACGCTACTTTTTTGAGCTTGTC
     >>>>>>>>>>    <<<<<<<<
837435..837456
279..300
-11.1
yflL
